Type: protein
Organism: Homo sapiens

Targets:
[this protein] is a component of 4.1 complex (complex). PMID 33187473
[this protein] is a component of Ankyrin complex (complex). PMID 22465511

Regulator: SLC4A1
Identifier: P02730
Protein name: Band 3 anion transport protein